ACTG2 (Homo sapiens): relations recorded in Comparative Toxicogenomics Database
This database curates links between chemicals and genes. Its gene-to-gene pairs are inferred by rule, often only because both genes are linked to the same chemical, so the cited papers may not show a direct effect.

ACTG2 has its expression controlled by NOG [PMID 27188386]; PPARA [PMID 19710929].
ACTG2 is affected by 17beta-estradiol [PMID 25878060]; 2,2',5,5'-tetrachlorobiphenyl [PMID 36804509]; 5-fluorouracil [PMID 16709241]; Arsenic Trioxide [PMID 15894607]; Dasatinib [PMID 20579391]; N(alpha)-methyl-L-tryptophan [PMID 31054353]; N-nitrosodiethylamine [PMID 21527772]; S-(1,2-dichlorovinyl)-L-cysteine [PMID 35811015]; Silver [PMID 24974767]; all-trans-retinoic acid [PMID 15894607]; benzo[a]pyrene [PMID 27901495]; bis(2-ethylhexyl) phthalate [PMID 31163220]; bisphenol A [PMID 29275510, 37105096]; boron molecular entity [PMID 30684454]; butanal [PMID 26079696]; cadmium atom [PMID 24376830, 35301059, 37325564]; calcitriol [PMID 21592394, 26485663]; carbamazepine [PMID 25979313]; carmustine [PMID 15980968]; cocaine [PMID 20948987]; copper(II) sulfate [PMID 19549813]; cyclosporin A [PMID 25562108]; diethylstilbestrol [PMID 21658437, 36621641]; dorsomorphin [PMID 27188386]; genistein [PMID 22228119].
ACTG2 is affected by leflunomide [PMID 28988120]; lipopolysaccharide [PMID 35811015]; mercury dibromide [PMID 27188386]; methylmercury chloride [PMID 34089799]; nickel atom [PMID 25583101]; nickel sulfate [PMID 16780908]; phenylmercury acetate [PMID 26272509, 27188386]; pirinixic acid [PMID 19710929]; progesterone [PMID 20864642]; silicon dioxide [PMID 25895662]; succimer [PMID 26378955]; temozolomide [PMID 31758290]; tert-butyl hydroperoxide [PMID 15336504]; testosterone [PMID 21592394]; triadimefon [PMID 26705709]; valproic acid [PMID 17292431, 23179753, 24935251, 25979313, 29154799]; zoledronic acid [PMID 24714768].